Ligand: NEO1
Organism: Homo sapiens
Protein name: Neogenin

Receptors in cell-cell communication lists:
HJV (Hemojuvelin): listed by Cellinker (via LIANA), NicheNet v2
RGMA (Repulsive guidance molecule A): listed by Baccin 2019 (via LIANA), HPMR (via LIANA); most lists have ligand and receptor the other way round
RGMB (Repulsive guidance molecule B): listed by Baccin 2019 (via LIANA), NicheNet v2; most lists have ligand and receptor the other way round